Pathway figure: Proteasome trafficking and degradation under nutrient starvation conditions
Paper: Microautophagy Regulates Proteasome Homeostasis. Jianhui Li, et al. Curr Genet. ;66(4):683-687. PMC7367707, F1

Caption: Proteasomes, which in yeast are concentrated in the nucleus, separate into core particle (CP) and regulatory particle (RP) during starvation for nutrients such as nitrogen or carbon. Both CP and RP relocate from the nucleus to the cytoplasm under these conditions. Nitrogen starvation induces degradation of proteasomal particles through the macroautophagy pathway, and this requires ESCRT factors. Under low glucose conditions, AMP-activated protein kinase (AMPK) is activated, and proteasomes can either move into proteasome storage granules (PSGs) or get degraded by one of two autophagic mechanisms, macroautophagy or microautophagy; only the latter is ESCRT-dependent under these conditions. The microautophagy pathway appears to preferentially remove aberrant proteasomes. ILV: Intralumenal vesicle.
